Hba-a1 (MGI:MGI:96015)
Organism: Mus musculus
Type: Gene Ontology causal activity model

Annotated activities:
- Hba-a1 acts causally upstream of or within erythrocyte development (results in development of erythrocyte) [genetic interaction: PMID 7550311]
- Hba-a1 acts causally upstream of or within response to bacterium [expression pattern: PMID 23012479]
- Hba-a1 acts causally upstream of or within in utero embryonic development [genetic interaction: PMID 7550311]